MNXR118132: reaction in the MetaNetX namespace

Reaction: a reduced flavin + ent-kaur-16-en-19-oate + O2 = an oxidized flavin + steviol + H2O
Not balanced or not checked.
Compounds:
- a reduced flavin (MNXM728238; chebi:62787), C12H11N4O2*, charge 0, SMILES [*]N1C2=CC(C)=C(C)C=C2NC2=C1NC(=O)NC2=O
- ent-kaur-16-en-19-oate (MNXM728350; chebi:57297), C20H29O2, charge -1, SMILES C=C1C[C@@]23CC[C@H]4[C@@](C)(CCC[C@@]4(C)C(=O)[O-])[C@@H]2CC[C@@H]1C3
- O2 (MNXM735438; chebi:15379), O2, charge 0, SMILES O=O
- an oxidized flavin (MNXM729100; chebi:60531), C12H8N4O2*, charge -1, SMILES [*]N1C2=CC(C)=C(C)C=C2N=C2C(=O)[N-]C(=O)N=C21
- steviol (MNXM740647; chebi:145011), C20H29O3, charge -1, SMILES C=C1C[C@@]23CC[C@H]4[C@@](C)(CCC[C@@]4(C)C(=O)[O-])[C@@H]2CC[C@]1(O)C3
- H2O (WATER; mnx:WATER), H2O, charge 0, SMILES [H]O[H]
EC numbers: 1.14.14.M48

The same reaction in each source database:
- MetaCyc RXN-13510: ent-kaur-16-en-19-oate + a reduced [NADPH-hemoprotein reductase] + dioxygen => steviol + an oxidized [NADPH-hemoprotein reductase] + H2O
